# scpC, propionyl-CoA:succinate CoA transferase (Escherichia coli K-12)

Lipid-related gene in the LIPID MAPS Proteome Database (LMP007549). Gene ID 947402. UniProt P52043.

Synonyms: ECK2916; JW2887; ygfH
Summary: Part of a four gene operon encoding enzymes converting succinate to propionate. [More information is available at EcoGene: EG12973]. The ygfH-encoded enzyme is a CoA transferase. [More information is available at EcoCyc: G7517].
Catalytic Activity: Propanoyl-CoA + succinate = propionate + succinyl-CoA. {ECO:0000269 PubMed:10769117}.
Function: Catalyzes the transfer of coenzyme A from propionyl-CoA to succinate. Could be part of a pathway that converts succinate to propionate. {ECO:0000269 PubMed:10769117}.
Similarity: Belongs to the acetyl-CoA hydrolase/transferase family. {ECO:0000305}.
BioCyc pathways: conversion of succinate to propionate; glutamate degradation VIII (to propionate); pyruvate fermentation to propionate I
GO function: propionyl-CoA:succinate CoA-transferase activity (IDA)
GO process: acetyl-CoA metabolic process (IEA)
Domains: AcetylCoA_hyd_C; ActCoA_hydro; Succinate_CoA_transferase